# Quinone oxidoreductase-like protein 1 (gene CRYZL1, UniProt Q59A28, BMDBP01284)

Organism: Bos taurus
Type: enzyme
General function: Energy production and conversion

## Associated metabolites
NADP